salicylhydroxamic acid
Rattus norvegicus, Comparative Toxicogenomics Database, MeSH C005703

Salicylhydroxamic acid results in decreased activity of protein:
- Tpo (PMID 26884060)
